Organism: Homo sapiens
Source: DisGeNet, disease

Members (3):
- DRD2, DRD3, FOSB

Category: Intermittent Explosive Disorder